Spermatocytes
Organism: Homo sapiens
Source: UniProt tissue, tissue

Members (23):
1. AMPH, AZIN2, BPY2, CBLL2, CCDC65, KNL1, MAGEA10, MAP1S, NANOS1, NANOS2, PIWIL1, PRSS55, PRY, RACGAP1, RBMXL2, SHCBP1L, SLC25A31, TDRP, TEX101, TMPRSS12, TSPY1, YTHDC2, ZER1